# UDP-GlcNAc biosynthesis, eukaryotes, Fru-6P => UDP-GlcNAc
KEGG module M00892
Class: Pathway modules > Glycan metabolism > Nucleotide sugar biosynthesis

Reaction steps
1. D-Fructose 6-phosphate => D-Glucosamine 6-phosphate. L-Glutamine + D-Fructose 6-phosphate <=> L-Glutamate + D-Glucosamine 6-phosphate (R00768, EC 2.6.1.16); catalysed by glutamine---fructose-6-phosphate transaminase (isomerizing) (glmS, GFPT, K00820). Genes: human GFPT1, GFPT2; budding yeast GFA1, YMR084W; Arabidopsis GFAT; E. coli glmS.
2. D-Glucosamine 6-phosphate => N-Acetyl-D-glucosamine 6-phosphate. Acetyl-CoA + D-Glucosamine 6-phosphate <=> CoA + N-Acetyl-D-glucosamine 6-phosphate (R02058, EC 2.3.1.4); catalysed by glucosamine-phosphate N-acetyltransferase (GNPNAT1, GNA1, K00621). Genes: human GNPNAT1; budding yeast GNA1; Arabidopsis GNA1.
3. N-Acetyl-D-glucosamine 6-phosphate => N-Acetyl-alpha-D-glucosamine 1-phosphate. N-Acetyl-D-glucosamine 6-phosphate <=> N-Acetyl-alpha-D-glucosamine 1-phosphate (R08193, EC 5.4.2.3); catalysed by phosphoacetylglucosamine mutase (PGM3, K01836). Genes: human PGM3; budding yeast PCM1; Arabidopsis DRT101.
4. N-Acetyl-alpha-D-glucosamine 1-phosphate => UDP-N-acetyl-alpha-D-glucosamine. UTP + N-Acetyl-alpha-D-glucosamine 1-phosphate <=> Diphosphate + UDP-N-acetyl-alpha-D-glucosamine (R00416, EC 2.7.7.23); catalysed by UDP-N-acetylglucosamine/UDP-N-acetylgalactosamine diphosphorylase (UAP1, K00972). Genes: human UAP1, UAP1L1; budding yeast QRI1; Arabidopsis GlcNAc1pUT1, GlcNAc1pUT2.

Required orthologs, block by block
1. glutamine---fructose-6-phosphate transaminase (isomerizing) (glmS, GFPT, K00820)
2. glucosamine-phosphate N-acetyltransferase (GNPNAT1, GNA1, K00621)
3. phosphoacetylglucosamine mutase (PGM3, K01836)
4. UDP-N-acetylglucosamine/UDP-N-acetylgalactosamine diphosphorylase (UAP1, K00972)

Logical definition
K00820 K00621 K01836 K00972

Organisms with the complete set
* 1147 genomes: Animals 775, Fungi 185, Plants 169, Protists 18
* Including Homo sapiens (human), Mus musculus (house mouse), Drosophila melanogaster (fruit fly), Caenorhabditis elegans (nematode), Saccharomyces cerevisiae (budding yeast), Arabidopsis thaliana (thale cress)

Pathways
* Amino sugar and nucleotide sugar metabolism (map00520)
* Metabolic pathways (map01100)
* Biosynthesis of nucleotide sugars (map01250)

References
* Milewski S et al. Enzymes of UDP-GlcNAc biosynthesis in yeast. Yeast 23:1-14 (2006) doi:10.1002/yea.1337
